MNXR105867: Y+LAT2 Utilized transport

Reaction: Na(+) [side 1] + L-citrulline [side 2] + L-cysteine [side 1] = Na(+) [side 2] + L-citrulline [side 1] + L-cysteine [side 2]
Mass and charge balanced. Transport between compartments.

The same reaction in each source database:
- BiGG r1956 (Y+LAT2 Utilized transport): L-Cysteine [cytosol] + Sodium [cytosol] + L-Citrulline [extracellular] = L-Citrulline [cytosol] + L-Cysteine [extracellular] + Sodium [extracellular]
